Pathway figure: NFKB signalling pathway
Paper: Signalling pathways in the osteogenic differentiation of periodontal ligament stem cells. Liuyu Ru, et al. Open Life Sci. 2023;18(1):20220706. PMC10505339, F2
Automatic matches of the figure's words to Homo sapiens gene names (unchecked): TNF, LTB, RELB, RUNX2

Caption: NF-κB signalling pathway. In the canonical NF-κB signalling pathway, inflammatory factors such as TNF, IL-1, and LPS bind to cell surface receptors, phosphorylating downstream IκB kinase (IKK) and subsequently phosphorylating IκB. Phosphorylated IκB is degraded in the cytoplasm, releasing the p50/p65 complex. This complex translocates to the nucleus and binds to DNA, resulting in the downregulation of osteogenesis-related markers, such as OPN, OCN, Osx, and Runx2. In the non-canonical NF-κB signalling pathway, cytokines such as CD40L, BAFF, and LTβ bind to cell surface receptors, promoting the activation of NIK and IKKα. IKKα phosphorylates p100, leading to partial processing of p100 and the formation of the p52–RelB complex. Subsequently, the p52–RelB complex enters the nucleus and binds to DNA.
